Reaction: o-Nitrobenzenethiol (MNXM168728) + pyruvate (MNXM23) + NH4(+) (MNXM729302) = S-o-Nitrophenyl-L-cysteine (MNXM169074) + H2O (WATER)
Mass and charge balanced.
Compounds:
- o-Nitrobenzenethiol (MNXM168728; sabiorkM:21307), C6H5NO2S, charge 0, SMILES O=[N+]([O-])C1=CC=CC=C1S
- pyruvate (MNXM23; chebi:15361), C3H3O3, charge -1, SMILES CC(=O)C(=O)[O-]
- NH4(+) (MNXM729302; chebi:28938), H4N, charge 1, SMILES [H][N+]([H])([H])[H]
- S-o-Nitrophenyl-L-cysteine (MNXM169074; sabiorkM:21299), C9H10N2O4S, charge 0, SMILES N[C@@H](CSC1=CC=CC=C1[N+](=O)[O-])C(=O)O
- H2O (WATER; mnx:WATER), H2O, charge 0, SMILES [H]O[H]

The same reaction in each source database:
- SABIO-RK: H2O + S-o-Nitrophenyl-L-cysteine = Pyruvate + NH4+ + o-Nitrobenzenethiol

Names: tryptophanase
EC numbers: 4.1.99.1 (tryptophanase)
Source identifiers: SABIO-RK 7174
MetaNetX MNXR133249
